Pathway figure: IWARS1 and IKARS1 cells established from wild-type and AR-deficient C57BL/6 mice as useful tools for exploring collateral glucose-utilizing pathways
Paper: Aldose Reductase and the Polyol Pathway in Schwann Cells: Old and New Problems. Naoko Niimi, et al. Int J Mol Sci. 2021 Feb;22(3):1031. PMC7864348, F6
Automatic matches of the figure's words to Homo sapiens gene names (unchecked): AR, ARIH1

Caption: IWARS1 and IKARS1 cells established from wild-type and AR-deficient C57BL/6 mice as useful tools for exploring collateral glucose-utilizing pathways. Our current investigation using these cell lines focuses on the mechanisms of glucosamine accumulation in the PNS under hyperglycemic conditions regardless of the presence or absence of AR, and its association with hexosamine pathway hyperactivity that may impair insulin signaling.
